Transferred to 1.2.1.91
EC 1.17.1.7
Class: Oxidoreductases > Acting on CH or CH2 groups > With NAD+ or NADP+ as acceptor

[Comment]
- Transferred entry: 3-oxo-5,6-dehydrosuberyl-CoA semialdehyde dehydrogenase. Now EC 1.2.1.91, 3-oxo-5,6-dehydrosuberyl-CoA semialdehyde dehydrogenase

[History]
- EC 1.17.1.7 created 2011, deleted 2014
